MNXR200172: reaction in the MetaNetX namespace

Reaction: 31-O-demethyl-FK-506 + 4 an oxidized ferredoxin [iron-sulfur] cluster + 3 H2O = 9-deoxo-31-O-demethyl-FK-506 + 4 a reduced ferredoxin [iron-sulfur] cluster + 4 H(+) + 2 O2
Mass and charge balanced.
EC numbers: 1.14.15.M18

The same reaction in each source database:
- MetaCyc RXN-23632: 9-deoxo-31-O-demethyl-FK-506 + 2 dioxygen + 4 a reduced ferredoxin [iron-sulfur] cluster + 4 H+ => 31-O-demethyl-FK-506 + 3 H2O + 4 an oxidized ferredoxin [iron-sulfur] cluster
